Antineoplastic Agents, Immunological
Rattus norvegicus, Comparative Toxicogenomics Database, MeSH D000074322

Antineoplastic Agents, Immunological results in increased expression of protein:
- Bax, Casp3, Sqstm1 (PMID 37769856)

Antineoplastic Agents, Immunological results in decreased expression of protein:
- Becn1 (PMID 37769856)

Antineoplastic Agents, Immunological results in decreased lipidation of protein:
- Map1lc3b (PMID 37769856)

Antineoplastic Agents, Immunological results in decreased phosphorylation of protein:
- Mapk14 (PMID 37769856)

Antineoplastic Agents, Immunological results in increased phosphorylation of protein:
- Mtor (PMID 37769856)

Interactions in context:
- 3-methyladenine inhibits the reaction [osthol inhibits the reaction [Antineoplastic Agents, Immunological results in increased expression of BAX protein]] (PMID 37769856)
- osthol inhibits the reaction [Antineoplastic Agents, Immunological results in increased expression of BAX protein] (PMID 37769856)
- SB 203580 inhibits the reaction [osthol inhibits the reaction [Antineoplastic Agents, Immunological results in increased expression of BAX protein]] (PMID 37769856)
- 3-methyladenine inhibits the reaction [osthol inhibits the reaction [Antineoplastic Agents, Immunological results in decreased expression of BECN1 protein]] (PMID 37769856)
- osthol inhibits the reaction [Antineoplastic Agents, Immunological results in decreased expression of BECN1 protein] (PMID 37769856)
- SB 203580 inhibits the reaction [osthol inhibits the reaction [Antineoplastic Agents, Immunological results in decreased expression of BECN1 protein]] (PMID 37769856)
- 3-methyladenine inhibits the reaction [osthol inhibits the reaction [Antineoplastic Agents, Immunological results in increased expression of CASP3 protein]] (PMID 37769856)
- osthol inhibits the reaction [Antineoplastic Agents, Immunological results in increased expression of CASP3 protein] (PMID 37769856)
- SB 203580 inhibits the reaction [osthol inhibits the reaction [Antineoplastic Agents, Immunological results in increased expression of CASP3 protein]] (PMID 37769856)
- 3-methyladenine inhibits the reaction [osthol inhibits the reaction [Antineoplastic Agents, Immunological results in decreased lipidation of MAP1LC3B protein]] (PMID 37769856)
- osthol inhibits the reaction [Antineoplastic Agents, Immunological results in decreased lipidation of MAP1LC3B protein] (PMID 37769856)
- SB 203580 inhibits the reaction [osthol inhibits the reaction [Antineoplastic Agents, Immunological results in decreased lipidation of MAP1LC3B protein]] (PMID 37769856)
- osthol inhibits the reaction [Antineoplastic Agents, Immunological results in decreased phosphorylation of MAPK14 protein] (PMID 37769856)
- SB 203580 inhibits the reaction [osthol inhibits the reaction [Antineoplastic Agents, Immunological results in decreased phosphorylation of MAPK14 protein]] (PMID 37769856)
- osthol inhibits the reaction [Antineoplastic Agents, Immunological results in increased phosphorylation of MTOR protein] (PMID 37769856)
- SB 203580 inhibits the reaction [osthol inhibits the reaction [Antineoplastic Agents, Immunological results in increased phosphorylation of MTOR protein]] (PMID 37769856)
- 3-methyladenine inhibits the reaction [osthol inhibits the reaction [Antineoplastic Agents, Immunological results in increased expression of SQSTM1 protein]] (PMID 37769856)
- osthol inhibits the reaction [Antineoplastic Agents, Immunological results in increased expression of SQSTM1 protein] (PMID 37769856)
- SB 203580 inhibits the reaction [osthol inhibits the reaction [Antineoplastic Agents, Immunological results in increased expression of SQSTM1 protein]] (PMID 37769856)

Effects on cell and tissue processes:
- 3-methyladenine inhibits the reaction [osthol inhibits the reaction [Antineoplastic Agents, Immunological results in increased negative regulation of autophagy]], in Embryo, Mammalian, Heart, Myocardium, Myoblasts, Cardiac (PMID 37769856)
- Antineoplastic Agents, Immunological results in increased negative regulation of autophagy, in Embryo, Mammalian, Heart, Myocardium, Myoblasts, Cardiac (PMID 37769856)
- osthol inhibits the reaction [Antineoplastic Agents, Immunological results in increased negative regulation of autophagy], in Embryo, Mammalian, Heart, Myocardium, Myoblasts, Cardiac (PMID 37769856)
- SB 203580 inhibits the reaction [osthol inhibits the reaction [Antineoplastic Agents, Immunological results in increased negative regulation of autophagy]], in Embryo, Mammalian, Heart, Myocardium, Myoblasts, Cardiac (PMID 37769856)
- 3-methyladenine inhibits the reaction [osthol inhibits the reaction [Antineoplastic Agents, Immunological results in increased positive regulation of apoptotic process]], in Embryo, Mammalian, Heart, Myocardium, Myoblasts, Cardiac (PMID 37769856)
- Antineoplastic Agents, Immunological results in increased positive regulation of apoptotic process, in Embryo, Mammalian, Heart, Myocardium, Myoblasts, Cardiac (PMID 37769856)
- osthol inhibits the reaction [Antineoplastic Agents, Immunological results in increased positive regulation of apoptotic process], in Embryo, Mammalian, Heart, Myocardium, Myoblasts, Cardiac (PMID 37769856)
- SB 203580 inhibits the reaction [osthol inhibits the reaction [Antineoplastic Agents, Immunological results in increased positive regulation of apoptotic process]], in Embryo, Mammalian, Heart, Myocardium, Myoblasts, Cardiac (PMID 37769856)
- 3-methyladenine inhibits the reaction [osthol inhibits the reaction [Antineoplastic Agents, Immunological results in increased positive regulation of reactive oxygen species biosynthetic process]], in Embryo, Mammalian, Heart, Myocardium, Myoblasts, Cardiac (PMID 37769856)
- Antineoplastic Agents, Immunological results in increased positive regulation of reactive oxygen species biosynthetic process, in Embryo, Mammalian, Heart, Myocardium, Myoblasts, Cardiac (PMID 37769856)
- osthol inhibits the reaction [Antineoplastic Agents, Immunological results in increased positive regulation of reactive oxygen species biosynthetic process], in Embryo, Mammalian, Heart, Myocardium, Myoblasts, Cardiac (PMID 37769856)
- SB 203580 inhibits the reaction [osthol inhibits the reaction [Antineoplastic Agents, Immunological results in increased positive regulation of reactive oxygen species biosynthetic process]], in Embryo, Mammalian, Heart, Myocardium, Myoblasts, Cardiac (PMID 37769856)
